L-sorbose degradation (MetaCyc pathway; reactions matched in BKMS-react)

-  (EC 1.1.1): Sorbitol 6-phosphate + NADP+ <=> Sorbose 1-phosphate + NADPH + H+
   note: natural substrates
   ids: KEGG R03234; MetaCyc R262-RXN
-  (EC 1.1.1): NADH + keto-L-sorbose 1-phosphate + H+ = NAD+ + D-sorbitol 6-phosphate
   note: natural substrates
   ids: MetaCyc R262-RXN_WOP
- sorbitol-6-phosphate 2-dehydrogenase (EC 1.1.1.140) [Escherichia coli K-12 srlD]: D-sorbitol 6-phosphate + NAD+ = keto-D-fructose 6-phosphate + NADH + H+
   note: natural substrates
   ids: MetaCyc SORB6PDEHYDROG-RXN
Gene names in square brackets are Swiss-Prot proteins with that EC number.